Organism: Frankineae/Propionibacterineae/Pseudonocardiaceae
Source: RegPrecise 3
Regulator type: Transcription factor
Genomes: Saccharopolyspora erythraea NRRL 2338 (2 genes); Nakamurella multipartita DSM 44233 (1 genes)
Most common sites: GGAGTGGCCCTT-(12)-GGATTGGCCCTT, GAAGTGGACCAA-(12)-AAAGTGGCGCTT, CCTTTGGACCTG-(12)-GGAATGGACTCC

Regulated gene orthologs, most conserved first:
- PF00892 (Permease of the drug/metabolite transporter (DMT) superfamily): 2 of 2 genomes (SACE_6927, Namu_4808)
- PF00701 (Dihydrodipicolinate synthase (EC 4.2.1.52)): 1 of 2 genomes (SACE_1253)

Regulog: SACE_6928 - Frankineae/Propionibacterineae/Pseudonocardiaceae
Biological process: Metabolite transport
Regulator family: GntR/MocR
